MNXR165843: epsilon-(gamma-L-glutamyl)-L-lysine gamma-glutamyl cyclotransferase (5-oxoproline-forming)

Reaction: L-lysine (MNXM1364268) + 5-oxo-L-proline (MNXM722719) = epsilon-(gamma-L-glutamyl)-L-lysine (MNXM52422)
Mass and charge balanced.
EC numbers: 4.3.2.8 (gamma-glutamylamine cyclotransferase)

The same reaction in each source database:
- KEGG R11862 (epsilon-(gamma-L-glutamyl)-L-lysine gamma-glutamyl cyclotransferase (5-oxoproline-forming)): epsilon-(gamma-L-Glutamyl)-L-lysine <=> L-Lysine + 5-Oxoproline
- MetaCyc RXN-19023: epsilon-(gamma-L-glutamyl)-L-lysine => L-lysine + 5-oxo-L-proline
- Rhea 16961: epsilon-(gamma-L-glutamyl)-L-lysine = 5-oxo-L-proline + L-lysine
- ModelSEED rxn47324: epsilon-(gamma-L-glutamyl)-L-lysine = L-Lysine + 5-Oxoproline
